L-rhamnose metabolism in Escherichia coli O45:K1 (strain S88 / ExPEC)

Class: Carbohydrate metabolism

Member: L-rhamnose mutarotase, gene rhaM (ECS88_4348), UniProt B7MI33, EC 5.1.3.32
  alpha-L-rhamnose = beta-L-rhamnose [RHEA:25584]
  Location: Cytoplasm
  Function: Involved in the anomeric conversion of L-rhamnose.
  Evidence for the pathway: by sequence model
